YWHAB: innate immunity interactions
Curated in InnateDB. Organism: Homo sapiens.

B4GALT1 physically interacts with YWHAB (physical interaction; B4GALT1 rna). affinity chromatography technology, endothelial cell, umbilical vein endothelial cell line, PMID 16024783
CDKN1B interacts with YWHAB (physical association). anti tag coimmunoprecipitation, kidney cell line, PMID 17470459; anti tag coimmunoprecipitation, kidney cell line, PMID 14504289; coimmunoprecipitation, epithelial cell of lung, lung adenocarcinoma cell line, PMID 14504289
Complex of 12 interactors (physical association). anti tag coimmunoprecipitation, epithelial cell, embryonic kidney cell line, PMID 21903422
Complex of 3 interactors (physical association). anti bait coimmunoprecipitation, monocyte, peripheral blood, PMID 22423967
Complex of 9 interactors (physical association). anti tag coimmunoprecipitation, monocyte, peripheral blood, PMID 22423967
HNF1A interacts with YWHAB (physical association). coimmunoprecipitation, hepatocyte, hepatoma cell line, PMID 18160415; affinity chromatography technology, PMID 18160415
IL7R interacts with YWHAB (physical association). anti bait coimmunoprecipitation, CD4-positive helper T cell, PMID 20167604
Mefv interacts with YWHAB (physical association). anti tag coimmunoprecipitation, epithelial cell, embryonic kidney cell line, PMID 27482109
Phosphorylation of YWHAB by IKBKB (phosphorylation; YWHAB as enzyme target, IKBKB as enzyme). in-gel kinase assay, endothelial cell, umbilical vein endothelial cell line, PMID 16024783
Phosphorylation of YWHAB by PRKCD (phosphorylation; YWHAB as enzyme target, PRKCD as enzyme). in-gel kinase assay, endothelial cell, umbilical vein endothelial cell line, PMID 16024783
RIN1 physically interacts with YWHAB (physical interaction). two hybrid, PMID 11784866; coimmunoprecipitation, kidney cell line, PMID 11784866
TUBB interacts with YWHAB (physical association). coimmunoprecipitation, epithelial cell, embryonic kidney cell line, PMID 15324660; affinity chromatography technology, PMID 15324660
YWHAB interacts with CARD9 (physical association). anti bait coimmunoprecipitation, monocyte, peripheral blood, PMID 22423967
YWHAB interacts with FOXO3 (physical association). anti tag coimmunoprecipitation, epithelial cell, embryonic kidney cell line, PMID 19940129; affinity chromatography technology, PMID 20562859; affinity chromatography technology, PMID 19940129; affinity chromatography technology, PMID 24255178
YWHAB interacts with MAP3K6 (physical association). affinity chromatography technology, fibroblast, kidney cell line, PMID 19935702
YWHAB interacts with TSC2 (physical association). coimmunoprecipitation, kidney cell line, PMID 12364343; affinity chromatography technology, PMID 16636147; affinity chromatography technology, PMID 12468542; affinity chromatography technology, PMID 12364343; affinity chromatography technology, PMID 12176984; affinity chromatography technology, PMID 12582162; affinity chromatography technology, PMID 15324660; two hybrid, PMID 12468542; coimmunoprecipitation, PMID 12468542; coimmunoprecipitation, PMID 15324660; affinity chromatography technology, PMID 24255178
YWHAB physically interacts with Ksr1 (physical interaction). pull down, embryonic kidney cell line, PMID 18426801; two hybrid, PMID 10409742
YWHAB physically interacts with SFTPA2 (physical interaction; SFTPA2 rna). solid phase assay, PMID 26001776
YWHAB physically interacts with TNFAIP3 (physical interaction). two hybrid, PMID 18029035; two hybrid, PMID 8702721; pull down, PMID 8702721